Organism: Shewanella amazonensis (strain ATCC BAA-1098 / SB2B)

Sub-pathway: 5-aminolevulinate from L-glutamyl-tRNA(Glu)
Step 1 of 2: Glutamyl-tRNA reductase, gene hemA (Sama_2567), UniProt A1S8R3, EC 1.2.1.70
  (S)-4-amino-5-oxopentanoate + tRNA(Glu) + NADP(+) = L-glutamyl-tRNA(Glu) + NADPH + H(+) [RHEA:12344]
  Evidence for the pathway: by sequence model
Step 2 of 2: Glutamate-1-semialdehyde 2,1-aminomutase, gene hemL (Sama_0839), UniProt A1S3U0, EC 5.4.3.8
  (S)-4-amino-5-oxopentanoate = 5-aminolevulinate [RHEA:14265]
  Cofactors: pyridoxal 5'-phosphate
  Location: Cytoplasm
  Evidence for the pathway: by sequence model

Sub-pathway: coproporphyrinogen-III from 5-aminolevulinate
Step 4 of 4: Uroporphyrinogen decarboxylase, gene hemE (Sama_0387), UniProt A1S2J2, EC 4.1.1.37
  uroporphyrinogen III + 4 H(+) = coproporphyrinogen III + 4 CO2 [RHEA:19865]
  Location: Cytoplasm
  Function: Catalyzes the decarboxylation of four acetate groups of uroporphyrinogen-III to yield coproporphyrinogen-III.
  Evidence for the pathway: by sequence model

Sub-pathway: protoporphyrinogen-IX from coproporphyrinogen-III (O2 route)
Step 1 of 1: Oxygen-dependent coproporphyrinogen-III oxidase, gene hemF (Sama_0050), UniProt A1S1K6, EC 1.3.3.3
  coproporphyrinogen III + O2 + 2 H(+) = protoporphyrinogen IX + 2 CO2 + 2 H2O [RHEA:18257]
  Cofactors: a divalent metal cation
  Location: Cytoplasm
  Function: Involved in the heme biosynthesis. Catalyzes the aerobic oxidative decarboxylation of propionate groups of rings A and B of coproporphyrinogen-III to yield the vinyl groups in protoporphyrinogen-IX.
  Evidence for the pathway: by sequence model

Pathway: protoporphyrin-IX biosynthesis (porphyrin-containing compound metabolism) in Shewanella amazonensis (strain ATCC BAA-1098 / SB2B).
